Organism: Cutibacterium acnes (strain DSM 16379 / KPA171202) (Propionibacterium acnes)

Member: Thymidylate synthase, gene thyA (PPA1672), UniProt Q6A761, EC 2.1.1.45
  dUMP + (6R)-5,10-methylene-5,6,7,8-tetrahydrofolate = 7,8-dihydrofolate + dTMP [RHEA:12104]
  Location: Cytoplasm
  Evidence for the pathway: by sequence model

Pathway: dTTP biosynthesis (pyrimidine metabolism) in Cutibacterium acnes (strain DSM 16379 / KPA171202) (Propionibacterium acnes).
